Curated chemical-gene interactions, Comparative Toxicogenomics Database (part 2 of 6)
Organism: Mus musculus

- [AGER gene results in increased susceptibility to the compound] which results in decreased expression of GCNT2 mRNA (PMID 30659203)
- [AGER gene results in increased susceptibility to the compound] which results in decreased expression of GLO1 mRNA (PMID 30659203)
- [AGER gene results in increased susceptibility to the compound] which results in decreased expression of GPRC5A mRNA (PMID 30659203)
- [AGER gene results in increased susceptibility to the compound] which results in decreased expression of H2-T10 mRNA (PMID 30659203)
- [AGER gene results in increased susceptibility to the compound] which results in decreased expression of HBEGF mRNA (PMID 30659203)
- [AGER gene results in increased susceptibility to the compound] which results in decreased expression of HMGA1B mRNA (PMID 30659203)
- [AGER gene results in increased susceptibility to the compound] which results in decreased expression of KCNA3 mRNA (PMID 30659203)
- [AGER gene results in increased susceptibility to the compound] which results in decreased expression of LAMC2 mRNA (PMID 30659203)
- [AGER gene results in increased susceptibility to the compound] which results in decreased expression of LMO7 mRNA (PMID 30659203)
- [AGER gene results in increased susceptibility to the compound] which results in decreased expression of LRG1 mRNA (PMID 30659203)
- [AGER gene results in increased susceptibility to the compound] which results in decreased expression of MALAT1 mRNA (PMID 30659203)
- [AGER gene results in increased susceptibility to the compound] which results in decreased expression of MCUB mRNA (PMID 30659203)
- [AGER gene results in increased susceptibility to the compound] which results in decreased expression of MID1 mRNA (PMID 30659203)
- [AGER gene results in increased susceptibility to the compound] which results in decreased expression of MVB12B mRNA (PMID 30659203)
- [AGER gene results in increased susceptibility to the compound] which results in decreased expression of NDNF mRNA (PMID 30659203)
- [AGER gene results in increased susceptibility to the compound] which results in decreased expression of PDK4 mRNA (PMID 30659203)
- [AGER gene results in increased susceptibility to the compound] which results in decreased expression of PLA2G7 mRNA (PMID 30659203)
- [AGER gene results in increased susceptibility to the compound] which results in decreased expression of PLCB1 mRNA (PMID 30659203)
- [AGER gene results in increased susceptibility to the compound] which results in decreased expression of PLTP mRNA (PMID 30659203)
- [AGER gene results in increased susceptibility to the compound] which results in decreased expression of RNF5 mRNA (PMID 30659203)
- [AGER gene results in increased susceptibility to the compound] which results in decreased expression of RPL34 mRNA (PMID 30659203)
- [AGER gene results in increased susceptibility to the compound] which results in decreased expression of SFTPA1 mRNA (PMID 30659203)
- [AGER gene results in increased susceptibility to the compound] which results in decreased expression of SFTPB mRNA (PMID 30659203)
- [AGER gene results in increased susceptibility to the compound] which results in decreased expression of SFTPC mRNA (PMID 30659203)
- [AGER gene results in increased susceptibility to the compound] which results in decreased expression of SFTPD mRNA (PMID 30659203)
- [AGER gene results in increased susceptibility to the compound] which results in decreased expression of SPARC mRNA (PMID 30659203)
- [AGER gene results in increased susceptibility to the compound] which results in decreased expression of SPRR1A mRNA (PMID 30659203)
- [AGER gene results in increased susceptibility to the compound] which results in decreased expression of STK39 mRNA (PMID 30659203)
- [AGER gene results in increased susceptibility to the compound] which results in decreased expression of TLE3 mRNA (PMID 30659203)
- [AGER gene results in increased susceptibility to the compound] which results in decreased expression of TPPP3 mRNA (PMID 30659203)
- [AGER gene results in increased susceptibility to the compound] which results in decreased expression of TRP53I11 mRNA (PMID 30659203)
- [AGER gene results in increased susceptibility to the compound] which results in increased expression of AHNAK2 mRNA (PMID 30659203)
- [AGER gene results in increased susceptibility to the compound] which results in increased expression of AKR1B8 mRNA (PMID 30659203)
- [AGER gene results in increased susceptibility to the compound] which results in increased expression of ASS1 mRNA (PMID 30659203)
- [AGER gene results in increased susceptibility to the compound] which results in increased expression of BLVRB mRNA (PMID 30659203)
- [AGER gene results in increased susceptibility to the compound] which results in increased expression of BPIFA1 mRNA (PMID 30659203)
- [AGER gene results in increased susceptibility to the compound] which results in increased expression of CCL3 mRNA (PMID 30659203)
- [AGER gene results in increased susceptibility to the compound] which results in increased expression of CD93 mRNA (PMID 30659203)
- [AGER gene results in increased susceptibility to the compound] which results in increased expression of CH25H mRNA (PMID 30659203)
- [AGER gene results in increased susceptibility to the compound] which results in increased expression of CLEC1B mRNA (PMID 30659203)
- [AGER gene results in increased susceptibility to the compound] which results in increased expression of CLEC4D mRNA (PMID 30659203)
- [AGER gene results in increased susceptibility to the compound] which results in increased expression of CLEC4E mRNA (PMID 30659203)
- [AGER gene results in increased susceptibility to the compound] which results in increased expression of CLSTN1 mRNA (PMID 30659203)
- [AGER gene results in increased susceptibility to the compound] which results in increased expression of CTSK mRNA (PMID 30659203)
- [AGER gene results in increased susceptibility to the compound] which results in increased expression of CXCL1 mRNA (PMID 30659203)
- [AGER gene results in increased susceptibility to the compound] which results in increased expression of CXCL2 mRNA (PMID 30659203)
- [AGER gene results in increased susceptibility to the compound] which results in increased expression of CXCL3 mRNA (PMID 30659203)
- [AGER gene results in increased susceptibility to the compound] which results in increased expression of DCPP3 mRNA (PMID 30659203)
- [AGER gene results in increased susceptibility to the compound] which results in increased expression of DMBT1 mRNA (PMID 30659203)
- [AGER gene results in increased susceptibility to the compound] which results in increased expression of EAR6 mRNA (PMID 30659203)
- [AGER gene results in increased susceptibility to the compound] which results in increased expression of EFR3B mRNA (PMID 30659203)
- [AGER gene results in increased susceptibility to the compound] which results in increased expression of ENO1B mRNA (PMID 30659203)
- [AGER gene results in increased susceptibility to the compound] which results in increased expression of EPAS1 mRNA (PMID 30659203)
- [AGER gene results in increased susceptibility to the compound] which results in increased expression of EPHX1 mRNA (PMID 30659203)
- [AGER gene results in increased susceptibility to the compound] which results in increased expression of ESD mRNA (PMID 30659203)
- [AGER gene results in increased susceptibility to the compound] which results in increased expression of GCLM mRNA (PMID 30659203)
- [AGER gene results in increased susceptibility to the compound] which results in increased expression of GDF15 mRNA (PMID 30659203)
- [AGER gene results in increased susceptibility to the compound] which results in increased expression of GP2 mRNA (PMID 30659203)
- [AGER gene results in increased susceptibility to the compound] which results in increased expression of GUCA1B mRNA (PMID 30659203)
- [AGER gene results in increased susceptibility to the compound] which results in increased expression of H2-M2 mRNA (PMID 30659203)
- [AGER gene results in increased susceptibility to the compound] which results in increased expression of H2-M3 mRNA (PMID 30659203)
- [AGER gene results in increased susceptibility to the compound] which results in increased expression of H2-T23 mRNA (PMID 30659203)
- [AGER gene results in increased susceptibility to the compound] which results in increased expression of HMGA1 mRNA (PMID 30659203)
- [AGER gene results in increased susceptibility to the compound] which results in increased expression of HMOX1 mRNA (PMID 30659203)
- [AGER gene results in increased susceptibility to the compound] which results in increased expression of HSD17B4 mRNA (PMID 30659203)
- [AGER gene results in increased susceptibility to the compound] which results in increased expression of HSPA1A mRNA (PMID 30659203)
- [AGER gene results in increased susceptibility to the compound] which results in increased expression of HSPA1B mRNA (PMID 30659203)
- [AGER gene results in increased susceptibility to the compound] which results in increased expression of HSPH1 mRNA (PMID 30659203)
- [AGER gene results in increased susceptibility to the compound] which results in increased expression of LIPF mRNA (PMID 30659203)
- [AGER gene results in increased susceptibility to the compound] which results in increased expression of LRRC14B mRNA (PMID 30659203)
- [AGER gene results in increased susceptibility to the compound] which results in increased expression of LTF mRNA (PMID 30659203)
- [AGER gene results in increased susceptibility to the compound] which results in increased expression of MARCO mRNA (PMID 30659203)
- [AGER gene results in increased susceptibility to the compound] which results in increased expression of MGST2 mRNA (PMID 30659203)
- [AGER gene results in increased susceptibility to the compound] which results in increased expression of MSLN mRNA (PMID 30659203)
- [AGER gene results in increased susceptibility to the compound] which results in increased expression of MT1 mRNA (PMID 30659203)
- [AGER gene results in increased susceptibility to the compound] which results in increased expression of MT2 mRNA (PMID 30659203)
- [AGER gene results in increased susceptibility to the compound] which results in increased expression of NAMPT mRNA (PMID 30659203)
- [AGER gene results in increased susceptibility to the compound] which results in increased expression of NQO1 mRNA (PMID 30659203)
- [AGER gene results in increased susceptibility to the compound] which results in increased expression of PGLYRP1 mRNA (PMID 30659203)
- [AGER gene results in increased susceptibility to the compound] which results in increased expression of PRDX1 mRNA (PMID 30659203)
- [AGER gene results in increased susceptibility to the compound] which results in increased expression of PTGIR mRNA (PMID 30659203)
- [AGER gene results in increased susceptibility to the compound] which results in increased expression of PTGR1 mRNA (PMID 30659203)
- [AGER gene results in increased susceptibility to the compound] which results in increased expression of RNASE2B mRNA (PMID 30659203)
- [AGER gene results in increased susceptibility to the compound] which results in increased expression of SBPL mRNA (PMID 30659203)
- [AGER gene results in increased susceptibility to the compound] which results in increased expression of SCGB1A1 mRNA (PMID 30659203)
- [AGER gene results in increased susceptibility to the compound] which results in increased expression of SCGB3A1 mRNA (PMID 30659203)
- [AGER gene results in increased susceptibility to the compound] which results in increased expression of SLC11A1 mRNA (PMID 30659203)
- [AGER gene results in increased susceptibility to the compound] which results in increased expression of SLC22A4 mRNA (PMID 30659203)
- [AGER gene results in increased susceptibility to the compound] which results in increased expression of SLC7A11 mRNA (PMID 30659203)
- [AGER gene results in increased susceptibility to the compound] which results in increased expression of SPAG11B mRNA (PMID 30659203)
- [AGER gene results in increased susceptibility to the compound] which results in increased expression of SQSTM1 mRNA (PMID 30659203)
- [AGER gene results in increased susceptibility to the compound] which results in increased expression of SRXN1 mRNA (PMID 30659203)
- [AGER gene results in increased susceptibility to the compound] which results in increased expression of STRA6L mRNA (PMID 30659203)
- [AGER gene results in increased susceptibility to the compound] which results in increased expression of TFRC mRNA (PMID 30659203)
- [AGER gene results in increased susceptibility to the compound] which results in increased expression of TNF mRNA (PMID 30659203)
- [AGER gene results in increased susceptibility to the compound] which results in increased expression of TSPAN32 mRNA (PMID 30659203)
- [AGER gene results in increased susceptibility to the compound] which results in increased expression of TXNRD1 mRNA (PMID 30659203)
- [AGER gene results in increased susceptibility to the compound] which results in increased expression of WFDC18 mRNA (PMID 30659203)
- NFE2L2 protein affects the reaction [the compound affects the expression of AGR2 mRNA] (PMID 20133372)
- AGT protein modified form inhibits the reaction [the compound results in increased expression of CXCL1 mRNA] (PMID 28960804)
- AGT protein modified form inhibits the reaction [the compound results in increased expression of CXCL1 protein] (PMID 28960804)
- AGT protein modified form inhibits the reaction [the compound results in increased expression of RELA protein] (PMID 28960804)
- AGT protein modified form inhibits the reaction [the compound results in increased expression of TGFB1 protein] (PMID 28960804)
- AGT protein modified form inhibits the reaction [the compound results in increased expression of TNF mRNA] (PMID 28960804)
- AGT protein modified form inhibits the reaction [the compound results in increased expression of TNF protein] (PMID 28960804)
- AGT protein modified form inhibits the reaction [the compound results in increased phosphorylation of NFKBIA protein] (PMID 28960804)
- [the compound co-treated with AGT protein modified form] results in increased expression of MAS1 protein (PMID 28960804)
- AHR gene mutant form results in increased susceptibility to the compound (PMID 17322371, 24752502)
- the compound results in increased degradation of and results in decreased expression of AHR protein (PMID 24752502)
- NFE2L2 protein inhibits the reaction [the compound affects the expression of AHRR mRNA] (PMID 20133372)
- [Vehicle Emissions analog co-treated with Coal Tar analog co-treated with the compound analog] results in increased expression of AHRR mRNA (PMID 23274566)
- NFE2L2 protein promotes the reaction [the compound affects the expression of AKR1B8 mRNA] (PMID 20133372)
- [the compound co-treated with RAF protein] results in increased expression of AKR1B8 mRNA (PMID 38245882)
- NFE2L2 protein promotes the reaction [the compound affects the expression of AKR1C19 mRNA] (PMID 20133372)
- [the compound co-treated with RAF protein] results in increased expression of AKR1C19 mRNA (PMID 38245882)
- Acetylcysteine inhibits the reaction [the compound results in increased expression of AKT1 mRNA] (PMID 16137721)
- NFE2L2 protein affects the reaction [the compound affects the expression of ALDH3A1 mRNA] (PMID 20133372)
- [APOE gene mutant form affects the susceptibility to the compound] which results in increased expression of ALDH3B2 mRNA (PMID 24096154)
- [the compound co-treated with RAF protein] results in decreased expression of ANPEP mRNA (PMID 38245882)
- [the compound co-treated with RAF protein] results in decreased expression of ANXA11 mRNA (PMID 38245882)
- [APOE gene mutant form affects the susceptibility to the compound] which results in increased expression of APCS protein (PMID 24096154)
- the compound deficiency inhibits the reaction [[APOE gene mutant form affects the susceptibility to the compound] which results in increased expression of APCS protein] (PMID 24096154)
- [the compound co-treated with RAF protein] results in increased expression of APOA1 mRNA (PMID 38245882)
- [the compound co-treated with RAF protein] results in increased expression of APOC1 mRNA (PMID 38245882)
- APOE gene mutant form affects the susceptibility to the compound (PMID 24096154)
- [APOE gene mutant form affects the susceptibility to the compound] which results in decreased expression of CYP2F2 mRNA (PMID 24096154)
- [APOE gene mutant form affects the susceptibility to the compound] which results in decreased expression of CYP2S1 mRNA (PMID 24096154)
- [APOE gene mutant form affects the susceptibility to the compound] which results in decreased expression of GSTA2 mRNA (PMID 24096154)
- [APOE gene mutant form affects the susceptibility to the compound] which results in decreased expression of KITL mRNA (PMID 24096154)
- [APOE gene mutant form affects the susceptibility to the compound] which results in decreased expression of PLAT mRNA (PMID 24096154)
- [APOE gene mutant form affects the susceptibility to the compound] which results in decreased expression of VEGFA mRNA (PMID 24096154)
- [APOE gene mutant form affects the susceptibility to the compound] which results in increased expression of BID mRNA (PMID 24096154)
- [APOE gene mutant form affects the susceptibility to the compound] which results in increased expression of C1QB mRNA (PMID 24096154)
- [APOE gene mutant form affects the susceptibility to the compound] which results in increased expression of C1QC mRNA (PMID 24096154)
- [APOE gene mutant form affects the susceptibility to the compound] which results in increased expression of C3AR1 mRNA (PMID 24096154)
- [APOE gene mutant form affects the susceptibility to the compound] which results in increased expression of CBR3 mRNA (PMID 24096154)
- [APOE gene mutant form affects the susceptibility to the compound] which results in increased expression of CCL11 protein (PMID 24096154)
- [APOE gene mutant form affects the susceptibility to the compound] which results in increased expression of CCL12 mRNA (PMID 24096154)
- [APOE gene mutant form affects the susceptibility to the compound] which results in increased expression of CCL12 protein (PMID 24096154)
- [APOE gene mutant form affects the susceptibility to the compound] which results in increased expression of CCL19 mRNA (PMID 24096154)
- [APOE gene mutant form affects the susceptibility to the compound] which results in increased expression of CCL19 protein (PMID 24096154)
- [APOE gene mutant form affects the susceptibility to the compound] which results in increased expression of CCL2 mRNA (PMID 24096154)
- [APOE gene mutant form affects the susceptibility to the compound] which results in increased expression of CCL2 protein (PMID 24096154)
- [APOE gene mutant form affects the susceptibility to the compound] which results in increased expression of CCL4 protein (PMID 24096154)
- [APOE gene mutant form affects the susceptibility to the compound] which results in increased expression of CCL7 mRNA (PMID 24096154)
- [APOE gene mutant form affects the susceptibility to the compound] which results in increased expression of CCL7 protein (PMID 24096154)
- [APOE gene mutant form affects the susceptibility to the compound] which results in increased expression of CCL9 mRNA (PMID 24096154)
- [APOE gene mutant form affects the susceptibility to the compound] which results in increased expression of CCL9 protein (PMID 24096154)
- [APOE gene mutant form affects the susceptibility to the compound] which results in increased expression of CD276 mRNA (PMID 24096154)
- [APOE gene mutant form affects the susceptibility to the compound] which results in increased expression of CD86 mRNA (PMID 24096154)
- [APOE gene mutant form affects the susceptibility to the compound] which results in increased expression of CD86 protein (PMID 24096154)
- [APOE gene mutant form affects the susceptibility to the compound] which results in increased expression of CRLF1 mRNA (PMID 24096154)
- [APOE gene mutant form affects the susceptibility to the compound] which results in increased expression of CRP protein (PMID 24096154)
- [APOE gene mutant form affects the susceptibility to the compound] which results in increased expression of CSF1 mRNA (PMID 24096154)
- [APOE gene mutant form affects the susceptibility to the compound] which results in increased expression of CSF1 protein (PMID 24096154)
- [APOE gene mutant form affects the susceptibility to the compound] which results in increased expression of CSF2 mRNA (PMID 24096154)
- [APOE gene mutant form affects the susceptibility to the compound] which results in increased expression of CSF2 protein (PMID 24096154)
- [APOE gene mutant form affects the susceptibility to the compound] which results in increased expression of CXCL10 mRNA (PMID 24096154)
- [APOE gene mutant form affects the susceptibility to the compound] which results in increased expression of CXCL10 protein (PMID 24096154)
- [APOE gene mutant form affects the susceptibility to the compound] which results in increased expression of CXCL12 mRNA (PMID 24096154)
- [APOE gene mutant form affects the susceptibility to the compound] which results in increased expression of CXCL2 mRNA (PMID 24096154)
- [APOE gene mutant form affects the susceptibility to the compound] which results in increased expression of CXCL2 protein (PMID 24096154)
- [APOE gene mutant form affects the susceptibility to the compound] which results in increased expression of CXCL5 mRNA (PMID 24096154)
- [APOE gene mutant form affects the susceptibility to the compound] which results in increased expression of CXCL5 protein (PMID 24096154)
- [APOE gene mutant form affects the susceptibility to the compound] which results in increased expression of CYP1B1 mRNA (PMID 24096154)
- [APOE gene mutant form affects the susceptibility to the compound] which results in increased expression of CYP2B10 mRNA (PMID 24096154)
- [APOE gene mutant form affects the susceptibility to the compound] which results in increased expression of CYP4F39 mRNA (PMID 24096154)
- [APOE gene mutant form affects the susceptibility to the compound] which results in increased expression of F13A1 mRNA (PMID 24096154)
- [APOE gene mutant form affects the susceptibility to the compound] which results in increased expression of F3 protein (PMID 24096154)
- [APOE gene mutant form affects the susceptibility to the compound] which results in increased expression of FGF2 protein (PMID 24096154)
- [APOE gene mutant form affects the susceptibility to the compound] which results in increased expression of FGF9 protein (PMID 24096154)
- [APOE gene mutant form affects the susceptibility to the compound] which results in increased expression of FGG protein (PMID 24096154)
- [APOE gene mutant form affects the susceptibility to the compound] which results in increased expression of GSTM1 mRNA (PMID 24096154)
- [APOE gene mutant form affects the susceptibility to the compound] which results in increased expression of GSTO1 mRNA (PMID 24096154)
- [APOE gene mutant form affects the susceptibility to the compound] which results in increased expression of GSTP1 mRNA (PMID 24096154)
- [APOE gene mutant form affects the susceptibility to the compound] which results in increased expression of H1F2 mRNA (PMID 24096154)
- [APOE gene mutant form affects the susceptibility to the compound] which results in increased expression of H2-AB1 mRNA (PMID 24096154)
- [APOE gene mutant form affects the susceptibility to the compound] which results in increased expression of HSD11B1 mRNA (PMID 24096154)
- [APOE gene mutant form affects the susceptibility to the compound] which results in increased expression of IFNG protein (PMID 24096154)
- [APOE gene mutant form affects the susceptibility to the compound] which results in increased expression of IGF1 mRNA (PMID 24096154)
- [APOE gene mutant form affects the susceptibility to the compound] which results in increased expression of IGFBP2 mRNA (PMID 24096154)
- [APOE gene mutant form affects the susceptibility to the compound] which results in increased expression of IL11 protein (PMID 24096154)
- [APOE gene mutant form affects the susceptibility to the compound] which results in increased expression of IL18 mRNA (PMID 24096154)
- [APOE gene mutant form affects the susceptibility to the compound] which results in increased expression of IL18 protein (PMID 24096154)
- [APOE gene mutant form affects the susceptibility to the compound] which results in increased expression of IL1A mRNA (PMID 24096154)
- [APOE gene mutant form affects the susceptibility to the compound] which results in increased expression of IL1A protein (PMID 24096154)
- [APOE gene mutant form affects the susceptibility to the compound] which results in increased expression of IL6 mRNA (PMID 24096154)
- [APOE gene mutant form affects the susceptibility to the compound] which results in increased expression of IL6 protein (PMID 24096154)
- [APOE gene mutant form affects the susceptibility to the compound] which results in increased expression of IL7 protein (PMID 24096154)
- [APOE gene mutant form affects the susceptibility to the compound] which results in increased expression of ITGAM protein (PMID 24096154)
- [APOE gene mutant form affects the susceptibility to the compound] which results in increased expression of KITL protein (PMID 24096154)
- [APOE gene mutant form affects the susceptibility to the compound] which results in increased expression of LCN2 mRNA (PMID 24096154)
- [APOE gene mutant form affects the susceptibility to the compound] which results in increased expression of MFGE8 mRNA (PMID 24096154)
- [APOE gene mutant form affects the susceptibility to the compound] which results in increased expression of MLEC mRNA (PMID 24096154)
- [APOE gene mutant form affects the susceptibility to the compound] which results in increased expression of MMP9 protein (PMID 24096154)
- [APOE gene mutant form affects the susceptibility to the compound] which results in increased expression of NUDT19 mRNA (PMID 24096154)

Compound: Tobacco Smoke Pollution (MeSH D014028)
